Reaction: PMF [side 1] + D-cystine [side 1] = PMF [side 2] + D-cystine [side 2]
Mass and charge balanced. Transport between compartments.
Compounds:
- PMF (MNXM01; mnx:PMF), H, charge 1, SMILES [H+]
- D-cystine (MNXM17062; chebi:35494), C6H12N2O4S2, charge 0, SMILES N[C@H](CSSC[C@@H](N)C(=O)O)C(=O)O

The same reaction in each source database:
- MetaCyc: D-cystine [outside] + H+ [outside] <=> D-cystine [inside] + H+ [inside]
- ModelSEED: H+ [outside] + D-cystine [outside] = H+ [inside] + D-cystine [inside]

Names: D-cystine:proton symport

Source identifiers: MetaCyc TRANS-RXN0-616, ModelSEED rxn44648
MetaNetX MNXR124062
